 2-hydroxypentadienoate hydratase (4-oxalocrotonate decarboxylase, nahK, UniProt C8CEC5)

Organism: not recorded
Copies in the complex: 5

Reactions catalysed:
2-oxopent-4-enoate => Water + 4-hydroxy-2-oxopentanoate